Compound: Capsiate
KEGG compound C20203

Properties:
* Formula: C18H26O4
* Exact mass: 306.1831
* Mol weight: 306.40

Classification:
* Phytochemical compounds > Amino acid related compounds > Others > Capsaicinoids and derivatives

Cross-references:
* CAS: 205687-01-0
* PubChem: 163311946
* ChEBI: 134190
